Ocular tissues
Organism: Homo sapiens
Source: UniProt tissue, tissue

Members (5):
GPATCH3, LOXL1, NLRP1, OLFM2, WDR36